Causal activity model. Organism: Homo sapiens.

1. cholesterol transfer activity, enabled by STARD3 [direct assay: PMID 28377464]
   cholesterol (located in cytoplasmic side of endoplasmic reticulum membrane) => cholesterol (located in cytoplasmic side of endosome membrane) [PMID 28377464]
   occurs in: endoplasmic reticulum-endosome membrane contact site [PMID 24105263]
   part of: cholesterol transport [PMID 28377464]

Gene products: STARD3

Model: Cholesterol transport in ER-Endosome MCS enabled by STARD3 (Human)